2,5-hexanedione
Canis lupus familiaris, Comparative Toxicogenomics Database, MeSH C011269

Effects on cell and tissue processes:
- 2,5-hexanedione results in increased regulation of cell size, in Axons (PMID 225920)
